Organisms with evidence: not recorded in this copy
Source: MetaCyc
The source copy stores no step order; order and directions below are inferred from shared metabolites.

Reactions in order:
1. creatinine + H2O + a reduced unknown electron carrier => methylguanidinium + acetate + an oxidized unknown electron carrier
   no enzyme is linked to this step in the database
2. H2O + methylguanidinium => urea + methylamine (EC 3.5.3.16)
   enzyme: methylguanidine amidinohydrolase, gene not recorded

Pathway name: creatinine degradation III

Identifier: PWY-4741
Pathway class: Creatinine Degradation
Expected taxonomic range: Bacteria
